LINC02384 (Homo sapiens): relations recorded in Comparative Toxicogenomics Database

LINC02384 is affected by N-Nitrosopyrrolidine [PMID 32234424]; S-(1,2-dichlorovinyl)-L-cysteine [PMID 35811015]; lipopolysaccharide [PMID 35811015].